Aprindine
Oryctolagus cuniculus, Comparative Toxicogenomics Database, MeSH D001073

Aprindine results in decreased activity of protein:
- HCN4 (PMID 19498275)
